Caption: After entry to cells, galactose is phosphorylated by galactokinase (GALK) to form galactose-1-phosphate (Gal-1-p). In the presence of galactose-1-phosphate uridyltransferase (GALT), gal-1-p reacts with UDP-glucose to form UDP-galactose (UDP-gal) and glucose-1-phosphate (Glu-1-p). Glucose-1-phosphate formed can either enter glycolysis or react with UTP to yield a new molecule of UDP-glucose in the presence of UDP-glucose pyrophosphorylase (UGP). UDP-galactose can also be produced from UDP-glucose directly by UDP-glucose-4-epimerase (GALE). Gal-1-p can also be dephosphorylated by inositol monophosphatase (IMPase).
Paper: INVOLVEMENT OF ENDOPLASMIC RETICULUM STRESS IN A NOVEL CLASSIC GALACTOSEMIA MODEL. Tatiana I. Slepak, et al. Mol Genet Metab. ;92(1-2):78-87. PMC2141683, F1
Pathway figure: INVOLVEMENT OF ENDOPLASMIC RETICULUM STRESS IN A NOVEL CLASSIC GALACTOSEMIA MODEL
